5-hydroxyanthrotainin (cpd32822) in ModelSEED biochemistry

formula C20H16NO10, charge -1, mass 430.347; SMILES COc1cc(O)c2c(O)c3c(cc2c1)[C@H](O)[C@@]1(O)CC([O-])=C(C(N)=O)C(=O)[C@@]1(O)C3=O; InChIKey VAJSPRHHGMWTDK-YSSFQJQWSA-M

MetaCyc CPD-17875

Formed in:
- S-Adenosyl-L-methionine + 5-hydroxy-desmethylanthrotainin <=> S-Adenosyl-homocysteine + H+ + 5-hydroxyanthrotainin (rxn45515)
Consumed in:
- Geranyldiphosphate + 5-hydroxyanthrotainin => PPi + previridicatumtoxin (rxn43171)